CRADD: innate immunity interactions
Curated in InnateDB. Organism: Homo sapiens.

- APP physically associates with CRADD (physical association). protein array, PMID 21832049